# Cobalamin regulon

Organism: Chloroflexus aggregans DSM 9485
Source: RegPrecise 3
Regulator type: RNA regulatory element
Size: 26 genes in 2 operons
Method: comparative genomics reconstruction; positions are relative to the first gene's start codon

Regulated operons:
- btuR-cobN-cobT-cbiM-cbiN-cbiQ-cbiO-cbiB-cbiX-wrbA-cbiC-cbiD-cbiET-cbiL-cbiF-cbiGH-cobA-cbiA-cobU-cobD-cbiP. Element: GCAATTCCATACTCA... at -262 (score 62.7). Genes: btuR (Cagg_1279): Cob(I)alamin adenosyltransferase (EC 2.5.1.17); cobN (Cagg_1278): CobN component of cobalt chelatase involved in B12 biosynthesis; cobT (Cagg_1277): Nicotinate-nucleotide--dimethylbenzimidazole phosphoribosyltransferase (EC 2.4.2.21); cbiM (Cagg_1276): Substrate-specific component CbiM of cobalt ECF transporter; cbiN (Cagg_1275): Additional substrate-specific component CbiN of cobalt ECF transporter; cbiQ (Cagg_1274): Transmembrane component CbiQ of energizing module of cobalt ECF transporter; cbiO (Cagg_1273): ATPase component CbiO of energizing module of cobalt ECF transporter; cbiB (Cagg_1272): Adenosylcobinamide-phosphate synthase; cbiX (Cagg_1271): Sirohydrochlorin cobaltochelatase (EC 4.99.1.3); wrbA (Cagg_1270): multimeric flavodoxin WrbA-like protein; cbiC (Cagg_1269): Cobalt-precorrin-8x methylmutase (EC 5.4.1.2); cbiD (Cagg_1268): Cobalt-precorrin-6 synthase, anaerobic; cbiET (Cagg_1267): Cobalt-precorrin-6y C5-methyltransferase (EC 2.1.1.-) / Cobalt-precorrin-6y C15-methyltransferase [decarboxylating] (EC 2.1.1.-); cbiL (Cagg_1266): Cobalt-precorrin-2 C20-methyltransferase (EC 2.1.1.130); cbiF (Cagg_1265): Cobalt-precorrin-4 C11-methyltransferase (EC 2.1.1.133); cbiGH (Cagg_1264): Cobalamin biosynthesis protein CbiG / Cobalt-precorrin-3b C17-methyltransferase; cobA (Cagg_1263): Uroporphyrinogen-III methyltransferase (EC 2.1.1.107); cbiA (Cagg_1262): Cobyrinic acid A,C-diamide synthase; cobU (Cagg_1261): Adenosylcobinamide-phosphate guanylyltransferase (EC 2.7.7.62); cobD (Cagg_1260): L-threonine 3-O-phosphate decarboxylase (EC 4.1.1.81); cbiP (Cagg_1259): Cobyric acid synthase.
- cbrX-cbrY-cobC-cobS-cbrV. Element: TGTATCACCCCACCG... at -313 (score 47.3). Genes: cbrX (Cagg_2179): LPXTG-motif cell wall anchor domain protein; cbrY (Cagg_2178): hypothetical secreted protein, a putative component of B12 transporter, anchored in the membrane; cobC (Cagg_2177): Alpha-ribazole-5'-phosphate phosphatase (EC 3.1.3.73); cobS (Cagg_2176): Cobalamin 5'-phosphate synthase; cbrV (Cagg_2175): Transmembrane component CbrV of energizing module of predicted cobalamin ECF transporter.

Biological process: Cobalamin biosynthesis
Effector: Adenosylcobalamin
Regulator family: RF00174
Regulog: Cobalamin - Chloroflexia
